3alpha-hydroxy-5beta-pregnan-20-one + NADPH + H(+) = 3alpha,20alpha-dihydroxy-5beta-pregnane + NADP(+)
Rhea reaction RHEA:84175

Left side:
- 3alpha-hydroxy-5beta-pregnan-20-one [3α-hydroxy-5β-pregnan-20-one]: CHEBI:1712; formula C21H34O2, charge 0; SMILES CC(=O)[C@H]1CC[C@H]2[C@@H]3CC[C@@H]4C[C@H](O)CC[C@]4(C)[C@H]3CC[C@]12C
- NADPH [NADPH(4−)]: CHEBI:57783; formula C21H26N7O17P3, charge -4; SMILES NC(=O)C1=CN([C@@H]2O[C@H](COP(=O)([O-])OP(=O)([O-])OC[C@H]3O[C@@H](n4cnc5c(N)ncnc54)[C@H](OP(=O)([O-])[O-])[C@@H]3O)[C@@H](O)[C@H]2O)C=CC1
- H(+) [hydron]: CHEBI:15378; formula H, charge 1; SMILES [H+]
Right side:
- 3alpha,20alpha-dihydroxy-5beta-pregnane [Pregnanediol]: CHEBI:8387; formula C21H36O2, charge 0; SMILES C[C@H](O)[C@H]1CC[C@H]2[C@@H]3CC[C@@H]4C[C@H](O)CC[C@]4(C)[C@H]3CC[C@]12C
- NADP(+) [NADP(3−)]: CHEBI:58349; formula C21H25N7O17P3, charge -3; SMILES NC(=O)c1ccc[n+]([C@@H]2O[C@H](COP(=O)([O-])OP(=O)([O-])OC[C@H]3O[C@@H](n4cnc5c(N)ncnc54)[C@H](OP(=O)([O-])[O-])[C@@H]3O)[C@@H](O)[C@H]2O)c1
Reaction SMILES (left to right): [H][C@]12CC[C@]3([H])[C@]([H])(CC[C@@]4(C)[C@@]3([H])CC[C@]4([H])C(C)=O)[C@@]1(C)CC[C@@H](O)C2.NC(=O)C1=CN([C@@H]2O[C@H](COP(=O)([O-])OP(=O)([O-])OC[C@H]3O[C@@H](N4C=NC5=C4N=CN=C5N)[C@H](OP(=O)([O-])[O-])[C@@H]3O)[C@@H](O)[C@H]2O)C=CC1.[H+]>>[H][C@]12CC[C@]3([H])[C@]([H])(CC[C@@]4(C)[C@@]3([H])CC[C@]4([H])[C@H](C)O)[C@@]1(C)CC[C@@H](O)C2.NC(=O)C1=CC=C[N+]([C@@H]2O[C@H](COP(=O)([O-])OP(=O)([O-])OC[C@H]3O[C@@H](N4C=NC5=C4N=CN=C5N)[C@H](OP(=O)([O-])[O-])[C@@H]3O)[C@@H](O)[C@H]2O)=C1
Status: approved, chemically balanced.

Enzymes curated in Swiss-Prot (9 proteins, 5 organisms):
- Homo sapiens (Human): AKR1C4, Aldo-keto reductase family 1 member C4 (P17516; physiological direction left-to-right; experimental; PMID:12604236); AKR1C2, Aldo-keto reductase family 1 member C2 (P52895; physiological direction left-to-right; curator inference; PMID:12604236); AKR1C1, Aldo-keto reductase family 1 member C1 (Q04828; physiological direction left-to-right; experimental; PMID:12604236)
- Bos taurus (Bovine): AKR1C4, Aldo-keto reductase family 1 member C4 (P52898; physiological direction left-to-right; by similarity)
- Macaca fascicularis (Crab-eating macaque) (Cynomolgus monkey): AKR1C4, Aldo-keto reductase family 1 member C4 (Q95JH5; physiological direction left-to-right; by similarity); AKR1C1, Aldo-keto reductase family 1 member C1 (Q95JH7; physiological direction left-to-right; by similarity)
- Macaca fuscata fuscata (Japanese macaque): AKR1C4, Aldo-keto reductase family 1 member C4 (Q95JH4; physiological direction left-to-right; by similarity); AKR1C1, Aldo-keto reductase family 1 member C1 (Q95JH6; physiological direction left-to-right; by similarity)
- Pongo abelii (Sumatran orangutan) (Pongo pygmaeus abelii): AKR1C1, Aldo-keto reductase family 1 member C1 (Q5REQ0; physiological direction left-to-right; by similarity)

Literature: PMID:12604236
